beta-cyclopiazonate dehydrogenase
Rhea reaction RHEA:14525

Enzyme classification: EC 1.21.99.1, beta-cyclopiazonate dehydrogenase
Equation: beta-cyclopiazonate + A = alpha-cyclopiazonate + AH2
Left side:
- beta-cyclopiazonate [(3Z,5S)-3-(1-oxidoethylidene)-5-{[4-(3-methylbut-2-en-1-yl)-1H-indol-3-yl]methyl}pyrrolidine-2,4-dione(1−)]: CHEBI:58067; formula C20H21N2O3, charge -1; SMILES CC(C)=CCc1cccc2[nH]cc(C[C@@H]3NC(=O)/C(=C(/C)[O-])C3=O)c12
- A [hydrogen acceptor]: CHEBI:13193; formula R, charge 0; SMILES *
Right side:
- alpha-cyclopiazonate [α-cyclopiazonate]: CHEBI:58256; formula C20H19N2O3, charge -1; SMILES C/C([O-])=C1\C(=O)[C@@H]2[C@H]3c4c[nH]c5cccc(c45)C[C@H]3C(C)(C)N2C1=O
- AH2 [hydrogen donor]: CHEBI:17499; formula H2R, charge 0; SMILES [H]*[H]
Reaction SMILES (left to right): [H][C@@]1(C/C2=C/NC3=C2C(CC=C(C)C)=CC=C3)NC(=O)/C(=C(/C)[O-])C1=O.*>>[H][C@]12/C3=C/NC4=CC=CC(=C43)C[C@@]1([H])C(C)(C)N1C(=O)/C(=C(/C)[O-])C(=O)[C@@]12[H].[H]*[H]
Status: approved, chemically balanced.
Gene Ontology function: GO:0050448 beta-cyclopiazonate dehydrogenase activity
Cross-references: MetaCyc BETA-CYCLOPIAZONATE-DEHYDROGENASE-RXN; KEGG R04080

Enzymes curated in Swiss-Prot (3 proteins, 3 organisms):
- Aspergillus flavus (strain ATCC 200026 / FGSC A1120 / IAM 13836 / NRRL 3357 / JCM 12722 / SRRC 167): cpaO, Beta-cyclopiazonate dehydrogenase (B8NI10; experimental; PMID:19410456, PMID:19663400)
- Aspergillus oryzae (Yellow koji mold): cpaO, Beta-cyclopiazonate dehydrogenase (F5HN72; curator inference; PMID:21608094)
- Aspergillus oryzae (strain ATCC 42149 / RIB 40) (Yellow koji mold): cpaO, Beta-cyclopiazonate dehydrogenase (Q2UG11; curator inference; PMID:21608094)

Literature: PMID:5143340, PMID:8076
